Olfr286 (MGI:MGI:3030120)
Organism: Mus musculus
Type: Gene Ontology causal activity model

Annotated activities:
- Or10ad1b acts causally upstream of or within sensory perception of smell [PMID 14611657]
- Or10ad1b acts causally upstream of or within G protein-coupled receptor signaling pathway [PMID 14611657]
- Or10ad1b has olfactory receptor activity [PMID 14611657]
Other statements:
- Or10ad1b (located in membrane) [PMID 14611657]